Lipopolysaccharides
Oreochromis niloticus, Comparative Toxicogenomics Database, MeSH D008070

Effects on cell and tissue processes:
- beta-Glucans inhibits the reaction [cupric chloride inhibits the reaction [Lipopolysaccharides results in increased positive regulation of nitric oxide biosynthetic process]], in B-Lymphocytes, Phagocytes (PMID 35182770)
- beta-Glucans inhibits the reaction [cupric oxide inhibits the reaction [Lipopolysaccharides results in increased positive regulation of nitric oxide biosynthetic process]], in B-Lymphocytes, Phagocytes (PMID 35182770)
- cupric chloride inhibits the reaction [Lipopolysaccharides results in increased positive regulation of nitric oxide biosynthetic process], in B-Lymphocytes, Phagocytes (PMID 35182770)
- cupric oxide inhibits the reaction [Lipopolysaccharides results in increased positive regulation of nitric oxide biosynthetic process], in B-Lymphocytes, Phagocytes (PMID 35182770)
